Biosynthetic pathway of VLC-PUFAs in the mammalian retina
n-3 PUFA Supplementation Alters Retinal Very-Long-Chain-PUFA Levels and Ratios in Diabetic Animal Models. Aruna Gorusupudi, et al. Mol Nutr Food Res. ;63(15):e1801058-e1801058. PMC6684366, F2

Text mining of the figure suggests these Homo sapiens genes: ELOVL5, ELOVL2, ELOVL1, ELOVL3, ELOVL4
